NMRAL1: pathway-derived functional interactions
Reactome functional interaction network. Organism: Homo sapiens.

NMRAL1 is functionally linked, without direction, to [same complex] ASS1.